KCNJ13 (Homo sapiens): relations recorded in Comparative Toxicogenomics Database
This database curates links between chemicals and genes. Its gene-to-gene pairs are inferred by rule, often only because both genes are linked to the same chemical, so the cited papers may not show a direct effect.

KCNJ13 has its expression controlled by NOG [PMID 27188386].
KCNJ13 is affected by 17beta-estradiol [PMID 31614463]; 5-aza-2'-deoxycytidine [PMID 17145863]; CGP 52608 [PMID 28238834]; FR900359 [PMID 37730182]; Lactic Acid [PMID 30851411]; all-trans-retinoic acid [PMID 21934132]; belinostat [PMID 26272509, 27188386]; disodium selenite [PMID 18175754]; dorsomorphin [PMID 27188386]; doxorubicin [PMID 16404146]; entinostat [PMID 26272509, 27188386]; methylmercury chloride [PMID 28001369, 34089799]; panobinostat [PMID 26272509, 27188386]; paracetamol [PMID 26690555]; phenylmercury acetate [PMID 27188386]; silicon dioxide [PMID 25895662]; titanium dioxide [PMID 34973136]; trichostatin A [PMID 24935251, 26272509, 27188386]; valproic acid [PMID 23179753, 24383497, 25979313, 26272509, 27188386, 28001369].
KCNJ13 is in a complex with RORA.